# Trehalose synthase complex regulatory subunit TPS3 (TPS3, YMR261C, UniProt P38426); also called Alpha,alpha-trehalose-phosphate synthase [UDP-forming] 115 kDa subunit

Organism: Saccharomyces cerevisiae S288C
Location: Cytoplasm
General function: Involved in catalytic activity
Specific function: Regulatory subunit of the trehalose synthase complex that catalyzes the production of trehalose from glucose-6- phosphate and UDP-glucose in a two step process. May stabilize the trehalose synthase complex

## Reactions
Uridine diphosphate glucose + alpha-D-glucose 6 phosphate => Uridine 5'-diphosphate + Trehalose 6-phosphate
Trehalose 6-phosphate + water <=> Trehalose + phosphate

## Pathways
Starch and sucrose metabolism (PW002481); Starch and sucrose metabolism (ec00500)

## Metabolites
Trehalose; Trehalose 6-phosphate; Uridine diphosphate glucose; Uridine 5'-diphosphate; UDP-D-glucose; aldehydo-D-glucose 6-phosphate; hydron; water; phosphate; alpha-D-glucose 6 phosphate

## Gene Ontology
Function: catalytic activity
Process: metabolic process; primary metabolic process; carbohydrate metabolic process; oligosaccharide metabolic process; disaccharide metabolic process; trehalose metabolic process; trehalose biosynthetic process

## References
PMID 9169872, PMID 17322287, PMID 9194697, PMID 9837904, PMID 11875433, PMID 14562095, PMID 14562106, PMID 15665377, PMID 17330950, PMID 17287358, PMID 17563356, PMID 18407956